DNA mismatch repair protein MSH2
KEGG ortholog K08735
Symbol: MSH2

## Pathways
Platinum drug resistance (map01524)
Mismatch repair (map03430)
Pathways in cancer (map05200)
Colorectal cancer (map05210)

## Diseases
Colorectal cancer (H00020)
Ovarian cancer (H00027)
Mismatch repair deficiency (H00876)
Hereditary nonpolyposis colorectal cancer (H02565)
Muir-Torre syndrome (H02566)

## Functional classification
KEGG Orthology (KO) > Brite Hierarchies > Protein families: genetic information processing > DNA repair and recombination proteins
DNA repair and recombination proteins > Eukaryotic type > SSBR (single strand breaks repair) > MMR (mismatch excision repair) > Mismatch and loop recognition factors

## Genes in model organisms
Homo sapiens (human): MSH2
Mus musculus (house mouse): Msh2
Drosophila melanogaster (fruit fly): spel1
Caenorhabditis elegans (nematode): msh-2
Saccharomyces cerevisiae (budding yeast): MSH2
Arabidopsis thaliana (thale cress): MSH2
Rattus norvegicus (rat): Msh2
Danio rerio (zebrafish): msh2
Schizosaccharomyces pombe (fission yeast): msh2
Oryza sativa japonica (Japanese rice): 4338271

## References
Fishel R et al. The human mutator gene homolog MSH2 and its association with hereditary nonpolyposis colon cancer. Cell 75:1027-38 (1993) PMID:8252616
Seifert M et al. The DNA-mismatch repair enzyme hMSH2 modulates UV-B-induced cell cycle arrest and apoptosis in melanoma cells. J Invest Dermatol 128:203-13 (2008) doi:10.1038/sj.jid.5700941
Lee SD et al. Saccharomyces cerevisiae MSH2-MSH3 and MSH2-MSH6 complexes display distinct requirements for DNA binding domain I in mismatch recognition. J Mol Biol 366:53-66 (2007) doi:10.1016/j.jmb.2006.10.099
